Pentose and glucuronate interconversion in Salmonella enteritidis PT4 (strain P125109)

Class: Carbohydrate metabolism

Member: Uronate isomerase, gene uxaC (SEN2980), UniProt B5QYB2, EC 5.3.1.12
  D-glucuronate = D-fructuronate [RHEA:13049]
  aldehydo-D-galacturonate = keto-D-tagaturonate [RHEA:27702]
  Evidence for the pathway: by sequence model
Member: Mannonate dehydratase, gene uxuA (SEN2978), UniProt B5QYB0, EC 4.2.1.8
  D-mannonate = 2-dehydro-3-deoxy-D-gluconate + H2O [RHEA:20097]
  Cofactors: Fe(2+), Mn(2+)
  Function: Catalyzes the dehydration of D-mannonate.
  Evidence for the pathway: by sequence model
